RHEA:49248: protein-N(pi)-phosphohistidine--galactitol phosphotransferase

Enzyme classification: EC 2.7.1.200, protein-N(pi)-phosphohistidine--galactitol phosphotransferase
Equation: galactitol(out) + N(pros)-phospho-L-histidyl-[protein] = galactitol 1-phosphate(in) + L-histidyl-[protein]
Left side:
- galactitol (outside): CHEBI:16813; formula C6H14O6, charge 0; SMILES OC[C@@H](O)[C@H](O)[C@H](O)[C@@H](O)CO
- N(pros)-phospho-L-histidyl-[protein]: GENERIC:9746; reactive part N(pros)-phospho-L-histidine residue (CHEBI:64837)
Right side:
- galactitol 1-phosphate [galactitol 1-phosphate(2−)] (inside): CHEBI:60083; formula C6H13O9P, charge -2; SMILES O=P([O-])([O-])OC[C@H](O)[C@@H](O)[C@@H](O)[C@H](O)CO
- L-histidyl-[protein]: GENERIC:9745; reactive part L-histidine residue (CHEBI:29979)
Reaction SMILES (left to right): OC[C@@H](O)[C@H](O)[C@H](O)[C@@H](O)CO.*N[C@@H](CC1=CN=CN1P(=O)([O-])[O-])C(*)=O>>O=P([O-])([O-])OC[C@H](O)[C@@H](O)[C@@H](O)[C@H](O)CO.*N[C@@H](CC1=CNC=N1)C(*)=O
Status: approved, transport across a membrane, chemically balanced.
Cross-references: EcoCyc TRANS-RXN-161; MetaCyc TRANS-RXN-161; KEGG R05570

Enzymes curated in Swiss-Prot (4 proteins, 4 organisms):
- Escherichia coli (strain K12): gatB, PTS system galactitol-specific EIIB component (P37188; experimental; PMID:1100608)
- Escherichia coli O157:H7: gatB, PTS system galactitol-specific EIIB component (P0A436; by similarity)
- Escherichia coli O6:H1 (strain CFT073 / ATCC 700928 / UPEC): gatB, PTS system galactitol-specific EIIB component (P0A435; by similarity)
- Shigella flexneri: gatB, PTS system galactitol-specific EIIB component (P0A437; by similarity)

Literature: PMID:7772602, PMID:8955298, PMID:1100608
